Pathway: UMP biosynthesis via salvage pathway
Organism: Bordetella bronchiseptica (strain ATCC BAA-588 / NCTC 13252 / RB50) (Alcaligenes bronchisepticus)

Class: Pyrimidine metabolism

Sub-pathway: UMP from uracil
Step 1 of 1: Uracil phosphoribosyltransferase, gene upp (BB1365), UniProt Q7WMM5, EC 2.4.2.9
  UMP + diphosphate = 5-phospho-alpha-D-ribose 1-diphosphate + uracil [RHEA:13017]
  Cofactors: Mg(2+)
  Regulation: Allosterically activated by GTP.
  Function: Catalyzes the conversion of uracil and 5-phospho-alpha-D-ribose 1-diphosphate (PRPP) to UMP and diphosphate.
  Evidence for the pathway: by sequence model
